# Cellular nucleic acid-binding protein (gene CNBP, UniProt Q3T0Q6, BMDBP02402)

Organism: Bos taurus
Type: enzyme
General function: Involved in DNA binding
Specific function: Single-stranded DNA-binding protein, with specificity to the sterol regulatory element (SRE). Involved in sterol-mediated repression (By similarity).

## Associated metabolites
Zinc